ZNF671 (zinc finger protein 671)
Homo sapiens, CollecTRI

Content: signed transcription factor to target gene interactions collected from curated and text-mined resources

Targets with no sign in the literature, counted as activated by default (1):
- CDKN2A (cyclin dependent kinase inhibitor 2A): HTRI; PMID 19340300
